alpha-naphthoflavone
Cricetulus griseus, Comparative Toxicogenomics Database, MeSH C011512

Interactions in context:
- alpha-naphthoflavone binds to and results in decreased activity of AHR protein (PMID 15201442)
